# gamma-Nonalactone
KEGG compound C08501
Also called: delta-n-Amylbutyrolactone; Dihydro-5-pentyl-2(3H)-furanone

Properties
Formula: C9H16O2
Exact mass: 156.1150
Mol weight: 156.22

Cross-references
CAS: 104-61-0
PubChem: 10694
ChEBI: 10575
KNApSAcK: C00001318
NIKKAJI: J2.412K
